putative L-lyxonate transporter probable MFS transporter (PA2214)

Organism: Pseudomonas aeruginosa PAO1
Location: Cytoplasmic Membrane
General function: transmembrane transport